(3Z)-nonenal (cpd25378) in ModelSEED biochemistry

formula C9H16O, charge 0, mass 140.0; SMILES CCCCC/C=C\CC=O; InChIKey YXEAENVLZOODMT-SREVYHEPSA-N

Synonyms: (3Z)-3-nonenal

MetaCyc CPD-8684

Formed in:
- 9(S)-HPOD => 9-Oxononanoic acid + (3Z)-nonenal (rxn24963)
Consumed in:
- H2O + NADP + (3Z)-nonenal => NADPH + Nonanoate (rxn36589, EC 1.2.1.5)
- H2O + NAD + (3Z)-nonenal => NADH + Nonanoate (rxn36590, EC 1.2.1.5)